# Cytomegalovirus tegument protein UL83
KEGG ortholog K21045
Symbol: UL83

Functional classification
KEGG Orthology (KO) > Brite Hierarchies > Viral protein families > Viral proteins
Viral proteins > dsDNA viruses > Human cytomegalovirus (Human herpesvirus 5)

References
Li T et al. Human cytomegalovirus tegument protein pUL83 inhibits IFI16-mediated DNA sensing for immune evasion. Cell Host Microbe 14:591-9 (2013) PMID:24237704
